Mir350 (MGI:MGI:3619366)
Organism: Mus musculus
Type: Gene Ontology causal activity model

Annotated activities:
- Mir350 acts causally upstream of or within response to bacterium [PMID 24205035]
- Mir350 acts causally upstream of or within cellular response to lipopolysaccharide [PMID 18762567]
Other statements:
- Mir350 (located in synapse) [PMID 22897173]
- Mir350 (part of RISC complex) [PMID 23185045]